Reaction: H2O + O-Acetyl-ADP-ribose <-> Acetate + ADPribose (SABIO-RK)

Homo sapiens: In linear amides (EC 3.5.1), OARD1 (Q9Y530). Source: Orphan macrodomain protein (human C6orf130) is an O-acyl-ADP-ribose deacylase: solution structure and catalytic properties (PMID 21849506).
  O-Acetyl-ADP-ribose + H2O => ADPribose + Acetate; rate law Michaelis-Menten; recombinant; 23 °C; concentration(unknown compound) 5e-07 M, kcat/Km(O-Acetyl-ADP-ribose) 1700 ± 230 M^-1 s^-1, kcat 0.31 ± 0.03 s^-1, Km(O-Acetyl-ADP-ribose) 0.0001823 ± 1.74e-05 M, concentration(O-Acetyl-ADP-ribose) 2e-05 to 0.0016 M
  O-Acetyl-ADP-ribose + H2O => Acetate + ADPribose; inhibited by ADPribose; rate law Competitive inhibition; recombinant; 23 °C; concentration(ADPribose) 0 to 0.0004 M, concentration(unknown compound) 5e-07 M, Ki(ADPribose) 0.0001193 ± 4.5e-06 M, concentration(O-Acetyl-ADP-ribose) 2e-05 to 0.0016 M, kcat 0.29 to 0.31 s^-1, Km(O-Acetyl-ADP-ribose) 0.0001833 to 0.0007822 M
  O-Acetyl-ADP-ribose + H2O => Acetate + ADPribose; inhibited by N-Acetyl-ADP-ribose; rate law Competitive inhibition; recombinant; 23 °C; kcat 0.29 to 0.31 s^-1, Ki(N-Acetyl-ADP-ribose) 0.0002233 ± 1.14e-05 M, concentration(O-Acetyl-ADP-ribose) 2e-05 to 0.0016 M, Km(O-Acetyl-ADP-ribose) 0.0001833 to 0.0007822 M, concentration(unknown compound) 5e-07 M, concentration(N-Acetyl-ADP-ribose) 0 to 0.0005 M
  O-Acetyl-ADP-ribose + H2O => Acetate + ADPribose
  H2O + O-Acetyl-ADP-ribose => Acetate + ADPribose
  H2O + O-Acetyl-ADP-ribose => ADPribose + Acetate